MNXR135987: Phosphatidylserine syntase (n-C14:1)

Reaction: CMP + phosphatidylserine ditetradec-7-enoyl = CDP-1,2-ditetradec-7-enoylglycerol + L-serine
Not balanced or not checked.
EC numbers: 2.7.8.8 (CDP-diacylglycerol--serine O-phosphatidyltransferase)

The same reaction in each source database:
- ModelSEED rxn09207 (Phosphatidylserine syntase (n-C14:1); PSSA141): L-Serine + CDP-1,2-ditetradec-7-enoylglycerol = CMP + 2 H+ + phosphatidylserine ditetradec-7-enoyl
